Cyclo(L-leucyl-L-phenylalanyl) (cpd31162) in ModelSEED biochemistry

formula C15H20N2O2, charge 0, mass 260.1525; SMILES CC(C)C[C@@H]1NC(=O)[C@H](Cc2ccccc2)NC1=O; InChIKey QPDMOMIYLJMOQJ-STQMWFEESA-N

Synonyms: (3S,6S)-3-(2-Methylpropyl)-6-(phenylmethyl)-2,5-piperazinedione; (3S,6S)-3-Benzyl-6-(2-methylpropyl)piperazine-2,5-dione; (3S,6S)-3-benzyl-6-isobutylpiperazine-2,5-dione; Cyclo(Leu-Phe); Cyclo(Phe-Leu); L-Phenylalanyl-L-leucine diketopiperazine; cFL; cyclo(L-Leu-L-Phe)

KEGG C20519; MetaCyc CPD-15206; ChEBI 71608

Formed in:
- L-Leucyl-tRNA + L-Phenylalanyl-tRNA(Phe) <=> tRNA(Leu) + tRNA(Phe) + Cyclo(L-leucyl-L-phenylalanyl) (rxn40165, EC 2.3.2.20)
- H+ + Charged-LEU-tRNAs + Charged-PHE-tRNAs <=> LEU-tRNAs + PHE-tRNAs + Cyclo(L-leucyl-L-phenylalanyl) (rxn42100, EC 2.3.2.20)
Consumed in:
- O2 + Cyclo(L-leucyl-L-phenylalanyl) => H2O2 + Cyclo[(Z)-alpha,beta-didehydrophenylalanyl-L-leucyl] (rxn40159, EC 1.3.3.13)
- 2 O2 + Cyclo(L-leucyl-L-phenylalanyl) => 2 H2O2 + H+ + Albonoursin (rxn40161, EC 1.3.3.13)
- O2 + Cyclo(L-leucyl-L-phenylalanyl) => H2O2 + cyclo[(Z)-alpha,beta-didehydrophenylalanyl-L-leucyl] (rxn42134)